Speculative model for interaction of CTG repeats with homologous recombination
Long CTG Tracts from the Myotonic Dystrophy Gene Induce Deletions and Rearrangements during Recombination at the APRT Locus in CHO Cells. James L. Meservy, et al. Mol Cell Biol. 2003 May;23(9):3152-3162. PMC153196, F5

Speculative model for interaction of CTG repeats with homologous recombination. Although the upstream and downstream copies of the two APRT genes are not shown explicitly, the CTG repeats are present in the top strand of the downstream copy, as illustrated. To generate APRT− crossovers by SSA requires a double-strand break between the mutant and wild-type copies of exon 2, that is, to the left of the CTG repeat, as shown. Conversions by SDSA can be generated in a variety of ways that depend on invasion of a 3′ end, priming of DNA synthesis, release of the extended strand, and pairing with sequences on the other side of the break. The depicted events depart from the standard models for SSA and SDSA () at the formation of a hairpin by the triplet repeats and cleavage of the hairpin by the Ercc1/Xpf (E/X) endonuclease. It is hypothesized that a single strand ending in a hairpin is compromised for the strand invasion step in the SDSA pathway. If the initial break is in APRT sequences to the right of the repeat, the right-hand end will not have a hairpin and conversion may proceed normally.
